Arsenic (part 1 of 8)
Mus musculus, Comparative Toxicogenomics Database, MeSH D001151

Arsenic results in decreased expression of mRNA:
- Aass, Acer3, Ackr2, Acod1, Adam10, Adgre4, Adgrl3, Angpt1, Aplnr, Areg, Arf2, Arg2, Armcx4, Atf3, Atp2b1, Atp8a1, Bdnf, Bmp5, Bmpr2, Braf, Bst1, Calcrl, Ccdc68, Ccdc85a, Ccl3, Ccnd2, Ccr1, Ccr2, Cd300lb, Cd38, Cdh11, Cdkn1b, Cfap52, Chd4, Clca1, Clca2, Clec4d, Clec4e, Clic5, Col4a3, Col5a2, Copg2os2, Crem, Csf3r, Cth, Ctla2b, Cttnbp2nl, Cxcl2, Cybb, Cyp20a1, Diaph2, Ednrb, Efnb2, Emcn, Epb41l2, Epm2aip1, Errfi1, F5, Fam107a, Fgf7, Fgfr4, Fkbp14, Fmo2, Fpr1, Fpr2, Fus, Gabpb2, Gap43, Gcnt2, Gdnf, Ggta1, Gmps, Golga4, Gypa, H2-Ob, Hecw2, Hmcn1, Hspa1a, Hspa1b, Hsph1, Ifi203, Il1b, Il36g, Il6ra, Isoc1, Itga8, Itgam, Jak1, Kcne4, Kit, Kitl, Klc1, Klf4, Klra10, Klra17, Klra3, Klra9, Lamb1, Lepr, Lilrb4a, Lilrb4b, Lipg, Lpin2, Map3k6, Mbd1, Med1, Mfsd2a, Mmp19, Mospd2, Ms4a1, Ms4a6d, Msi2, Msrb3, Mxd1, Myct1, Myd88, Myo1b, Myom2, Myrip, Nav1, Nckap5, Nebl, Nfe2, Nox4, Npr3, Nptx1, Nr1d2, Nr3c1, Nr4a1, Nr4a2, Nr4a3, Ntn4, Numb, Nxpe4, Osmr, P2ry12, P4ha1, Pals1, Parp4, Pcdh17, Pcdhb9, Pde4b, Per1, Pi4k2b, Pira6, Plaur, Plcb1, Plek, Plp1, Podxl (PMID 19654921)
- Ppbp, Prkar2a, Ptgs2, Pvr, Rai14, Rgs18, Rnf14, Rp2, Rrm2b, Rsad2, Rsrp1, S100a8, S100a9, Scd2, Scel, Scn3a, Scn3b, Scn7a, Sema3c, Serinc3, Sgms1, She, Slc10a6, Slc39a8, Slc6a14, Slc6a2, Slco2a1, Slfn4, Slpi, Smpx, Sox11, Sstr4, Stfa2l1, Stmn2, Stom, Stx3, Timp2, Tmem47, Tmtc2, Tnnc2, Traf6, Trem1, Trem3, Tsc22d3, Tslp, Tspan11, Tspan2, Tspan7, Twsg1, Upk1b, Vegfc, Wnk1, Xlr3b, Zbtb16, Zeb2, Zfp260, Zfp711 (PMID 19654921)
- Acta1, Actn3, Ank1, Apobec2, Bmal1, Asb5, Atp2a1, Cacna1s, Ccl21d, Ckm, Egln3, H19, Igkv6-15, Klhl41, Mir142hg, Mybpc2, Myh8, Myl1, Myl3, Mylpf, Myoz1, Neb, Npas2, Pde3b, Pdk4, Pgam2, Ppp1r3a, Ptprd, Sbk2, Sfrp2, Smtnl1, Tgm3, Tnnt3 (PMID 38723480)
- B3galt1, Cadps2, Cd209f, Ces2g, Eif2s3x, Fam110c, Farp1, Fgf10, Hoxa10, Hoxa9, Hoxc10, Kdm6a, Mmp9, Plekhb1, Ppp1r3e, Ptger3, Ptgfr, Slc12a5, Sorcs2, Xist (PMID 38150313)
- Ascl1, Chrm2, Creb1, Dcx, Fgf2, Hey2, Map2, Nf1, Nrg1, Pax6, Ptn, Robo1, Tenm1, Tgfb1, Tnr (PMID 24019935)
- Acmsd, Fasn, Insig1, Mir6970, Mir7023, Mir7050, Mir7052, Mir7083, Mir7648, Mir7683, Per2, Thrsp (PMID 36463740)
- Fcgrt, Glb1, Lrp2, Prdm1, Slc43a3 (PMID 36720308)
- Gad2, Myh1, Prom1, T (PMID 33124703)
- Gpam, Il18, Ocln (PMID 39317010)
- Mir143, Mir16-1, Sirt1 (PMID 37131019)
- Ace2, Mas1 (PMID 36669534)
- Cdkn2a (PMID 22843710)
- Cyp7b1 (PMID 15026472)
- Or4x13 (PMID 23221970)
- Rad18 (PMID 22641096)

Arsenic results in increased expression of mRNA:
- Adipoq, Bpifa1, Ca3, Cd177, Cfd, Cyp26b1, Ighg, Ltf, Mmp9, Mrap, Mt2, Mup1, Mup2, Nppa, Pglyrp1, Reg3g, Saa1, Saa3, Serpina1b, Serpina1c, Tff2, Thrsp, Ucp1 (PMID 19654921)
- Acaca, Acox1, Acsl1, Cbfa2t3, Cd36, Ehhadh, Fabp5, Mir145a, Mir192, Mir205, Mir21a, Mir27a, Mir27b, Mir3535, Mir6481, Mir6908, Mirlet7i, Pdk4, Ppara (PMID 36463740)
- Ackr4, Arhgap20, Bdnf, Ces1g, Col12a1, Glis2, Ier3, Kalrn, Lmo2, Lrtm2, Mcc, Misp3, Rai2, Rnd1, Scel, Sh3rf2, Wnt7a (PMID 38723480)
- Ache, Adora1, Apbb1, Apoe, Dll1, Drd2, Efnb1, Flna, Ndp, Nog, Ntn1 (PMID 24019935)
- Arg2, Dpep1, Gjb3, Krt20, Pmp22, Sis, Slc13a1 (PMID 36720308)
- Bpifb1, Clca1, Dynlrb2, Muc5b, Scgb3a1, Sox2, Ssxb10 (PMID 23221970)
- Ifng, Mt1, Nr1h4, Srebf1, Tlr2, Tnf (PMID 39317010)
- Fgf5, Gbx2, Pou5f1, Zeb1, Zic1 (PMID 33124703)
- Irs1, Mir122, Mir22, Ptpn1, Slc2a4 (PMID 37131019)
- Ankrd1, Ccn1, Ccn2, Gli2 (PMID 23942117)
- Ccnd1, Cyp2a4, Cyp2b9, Esr1 (PMID 15026472)
- Cxcl2, Il1b, Il2, Il6 (PMID 31309260)
- Cyp1a1, Hmox1, Nqo1 (PMID 15337587)
- Gclc, Nfe2l2, Srxn1 (PMID 23000044)
- Gsr, Gss (PMID 35523338)
- Hspa1a, Hspa8 (PMID 22956628)
- APOBEC3B (PMID 34998823)
- Dnmt3a (PMID 22426358)
- Igf2r (PMID 38299738)
- Notch1 (PMID 32647881)
- Ogg1 (PMID 22641096)

Arsenic results in increased expression of protein:
- Ckmt1, Clca1, Ctnnb1, Ganab, Gprin1, Krt42, Lap3, Myl3, Nox1, Psme1, Psme2, Vcl (PMID 22552367)
- Bax, Foxp3, Il10, Il17a, Il2, Nos2, Ptgs2 (PMID 27289040)
- Bcl2l1, Ccl2, Gnaq, Igf2r, Il1a, Ivl, Krt5 (PMID 38299738)
- Ctnna1, Mob1a, Mst1, Sav1, Wwtr1 (PMID 23942117)
- Gclc, Gclm, Gsr, Gss, Sqstm1 (PMID 35523338)
- Acox1, Ehhadh, Fabp5 (PMID 36463740)
- Bmi1, Eed, Suz12 (PMID 22843710)
- Gja1, Mmp9, Rptor (PMID 37084658)
- Il1b, Il6, Tnf (PMID 10828279)
- Map1lc3b, Snca, Th (PMID 27413109)
- APOBEC3B, H2ax (PMID 34998823)
- Cdh2, Sox2 (PMID 33124703)
- Nfe2l2, Nqo1 (PMID 19786557)
- Agt (PMID 36669534)
- Esr1 (PMID 19450653)
- Ezh2 (PMID 22426358)
- Gfap (PMID 38676876)
- Grin2a (PMID 37482551)
- Hmox1 (PMID 35821281)
- Nfkbia (PMID 19654921)
- Ogg1 (PMID 38723480)
- Ogt (PMID 38734222)
- Reg3g (PMID 23221970)

Arsenic results in decreased expression of protein:
- Aprt, Cse1l, Cyp7b1, Eppk1, Fads2, Ftl1, H2ax, Inpp1, Mup8, mt-Nd4, Nme1, Pck1, Serpina1e, Slc38a3, Snrpd1 (PMID 37888683)
- Ca3, Cat, Eno3, Hbb-b1, Hspa5, Myh1, Myl1, Pdia6, Sod1, Sod2, Tgm3, Trf (PMID 22552367)
- Gria1, Gria2, Slc7a11 (PMID 37482551)
- Il1b, Myd88, Traf6 (PMID 19654921)
- Bax, Cd34 (PMID 38299738)
- Cldn11, Rictor (PMID 37084658)
- Cdkn2a (PMID 22843710)
- Chat (PMID 37624150)
- Crhr1 (PMID 18573533)
- Fto (PMID 38723480)
- Muc2 (PMID 31309260)
- Srebf1 (PMID 36463740)
- Tfam (PMID 38676876)
- Tnf (PMID 27289040)

Arsenic affects the expression of mRNA:
- Camp, Ednra, Ifitm6, Il1r2, Mmp8, Ngp (PMID 19654921)
- Ddit3, Hspa5 (PMID 36117518)
- Fasn, Srebf1 (PMID 36463740)
- Akp3 (PMID 36720308)
- Gdf3 (PMID 33124703)

Arsenic affects the localization of protein:
- Cldn1, Cldn4, Cldn7, Ocln (PMID 24349408)
- Dnmt3a, Ezh2 (PMID 22426358)
- Rela, Trp53 (PMID 27289040)
- Yap1 (PMID 23942117)

Arsenic results in increased activity of protein:
- Cyp1a1, Nqo1 (PMID 15337587)
- Casp3 (PMID 10828279)
- Ctsb (PMID 36117518)
- Gpt (PMID 38676876)
- Htr1a (PMID 18573533)
- Nfe2l2 (PMID 19808700)

Arsenic results in increased phosphorylation of protein:
- Map2k1, Mapk1, Mapk3 (PMID 38299738)
- Gsk3b (PMID 22552367)
- Irs1 (PMID 39098089)
- Lats1 (PMID 23942117)
- Nos3 (PMID 30822117)

Arsenic results in decreased activity of protein:
- Cat, Gsr (PMID 10930056)
- Mapk1, Mapk3 (PMID 21784148)
- Gata1 (PMID 33149232)

Arsenic results in decreased phosphorylation of protein:
- Akt1, Prkca (PMID 37084658)
- Irs1 (PMID 38734222)

Arsenic binds to protein:
- Gata1 (PMID 33149232)
- Keap1 (PMID 19808700)
- Nfe2l2 (PMID 19786557)

Arsenic affects the expression of protein:
- Bcl2, Il6 (PMID 27289040)

Arsenic results in increased expression of:
- Cd274 (PMID 34953898)
- Fosb (PMID 26411935)

Arsenic results in decreased expression of protein modified form:
- Agt (PMID 36669534)

Arsenic results in increased cleavage of protein:
- Casp3 (PMID 27289040)

Arsenic results in decreased methylation of promoter:
- Esr1 (PMID 15026472)

Arsenic affects the methylation of gene:
- Fosb (PMID 26411935)

Arsenic results in decreased expression of:
- Nr3c1 (PMID 21784148)

Arsenic affects the phosphorylation of protein:
- Stat3 (PMID 27289040)

Arsenic results in decreased localization of protein:
- Stk11 (PMID 20439172)

Interactions in context:
- [Cadmium co-treated with Arsenic co-treated with Mercury co-treated with Diclofenac co-treated with flumequine] results in decreased expression of ABCB11 mRNA (PMID 38945390)
- Sodium Selenite promotes the reaction [[Cadmium co-treated with Arsenic co-treated with Mercury co-treated with Diclofenac co-treated with flumequine] results in decreased expression of ABCB11 mRNA] (PMID 38945390)
- ABCB1A protein results in increased export of [sodium arsenite results in increased abundance of Arsenic] (PMID 39672038)
- ABCB1B protein results in increased export of [sodium arsenite results in increased abundance of Arsenic] (PMID 39672038)
- [[sodium arsenite results in increased abundance of Arsenic] which co-treated with biochanin A] results in increased activity of ACHE protein (PMID 33410021)
- [[sodium arsenite results in increased abundance of Arsenic] which co-treated with Phloretin] results in increased activity of ACHE protein (PMID 33410021)
- FTO protein inhibits the reaction [Arsenic results in increased expression of ACKR4 mRNA] (PMID 38723480)
- [sodium arsenite results in increased abundance of Arsenic] which results in decreased expression of ACLY mRNA (PMID 32045263)
- [sodium arsenite results in increased abundance of Arsenic] which results in decreased expression of ACSL5 mRNA (PMID 32045263)
- [sodium arsenite results in increased abundance of Arsenic] which results in decreased expression of ACSS1 mRNA (PMID 32045263)
- [sodium arsenite results in increased abundance of Arsenic] which results in decreased expression of ACSS2 mRNA (PMID 32045263)
- FTO protein inhibits the reaction [Arsenic results in decreased expression of ACTA1 mRNA] (PMID 38723480)
- [sodium arsenite results in increased abundance of Arsenic] which results in increased expression of ACTA1 mRNA (PMID 33481702)
- FTO protein inhibits the reaction [Arsenic results in decreased expression of ACTN3 mRNA] (PMID 38723480)
- [sodium arsenite results in increased abundance of Arsenic] which results in decreased expression of ADCY3 mRNA (PMID 32045263)
- [Arsenic results in decreased expression of AGT protein modified form] which results in decreased abundance of angiotensin I (1-7) (PMID 36669534)
- [sodium arsenite results in increased abundance of Arsenic] which results in increased expression of AIF1 mRNA (PMID 35777461)
- [[sodium arsenite results in increased abundance of Arsenic] which co-treated with Benzo(a)pyrene] results in increased phosphorylation of AKT1 protein (PMID 32062438)
- SPD-304 inhibits the reaction [Arsenic results in decreased phosphorylation of AKT1 protein] (PMID 39098089)
- [Cadmium co-treated with Arsenic co-treated with Mercury co-treated with Diclofenac co-treated with flumequine] results in decreased expression of ALB protein (PMID 38945390)
- [[lead acetate results in increased abundance of Lead] co-treated with [sodium arsenite results in increased abundance of Arsenic]] results in decreased expression of ALDOC mRNA (PMID 38157908)
- [lead acetate results in increased abundance of Lead] promotes the reaction [[sodium arsenite results in increased abundance of Arsenic] which results in decreased expression of ALDOC mRNA] (PMID 38157908)
- [sodium arsenite results in increased abundance of Arsenic] which results in decreased expression of ALDOC mRNA (PMID 38157908)
- [sodium arsenite results in increased abundance of Arsenic] which results in decreased expression of AMD1 mRNA (PMID 32045263)
- FTO protein inhibits the reaction [Arsenic results in decreased expression of ANK1 mRNA] (PMID 38723480)
- [sodium arsenite results in increased abundance of Arsenic] which results in increased secretion of ANKRD29 protein (PMID 37527016)
- FTO protein inhibits the reaction [Arsenic results in decreased expression of APOBEC2 mRNA] (PMID 38723480)
- APOE gene mutant form results in increased susceptibility to Arsenic (PMID 22956628)
- APOE protein affects the susceptibility to Arsenic (PMID 22719926)
- [APOE protein affects the susceptibility to Arsenic] which affects the expression of AQP1 mRNA (PMID 22719926)
- [APOE protein affects the susceptibility to Arsenic] which affects the expression of CDCA5 mRNA (PMID 22719926)
- [APOE protein affects the susceptibility to Arsenic] which affects the expression of CYP7A1 mRNA (PMID 22719926)
- [APOE protein affects the susceptibility to Arsenic] which affects the expression of GSTA4 mRNA (PMID 22719926)
- [APOE protein affects the susceptibility to Arsenic] which affects the expression of LEF1 mRNA (PMID 22719926)
- [APOE protein affects the susceptibility to Arsenic] which affects the expression of NUBP1 mRNA (PMID 22719926)
- [APOE protein affects the susceptibility to Arsenic] which affects the expression of UGDH mRNA (PMID 22719926)
- [APOE protein affects the susceptibility to Arsenic] which results in decreased expression of MIR10A mRNA (PMID 22719926)
- [APOE protein affects the susceptibility to Arsenic] which results in decreased expression of MIR149 mRNA (PMID 22719926)
- [APOE protein affects the susceptibility to Arsenic] which results in decreased expression of MIR15B mRNA (PMID 22719926)
- [APOE protein affects the susceptibility to Arsenic] which results in decreased expression of MIR184 mRNA (PMID 22719926)
- [APOE protein affects the susceptibility to Arsenic] which results in decreased expression of MIR188 mRNA (PMID 22719926)
- [APOE protein affects the susceptibility to Arsenic] which results in decreased expression of MIR193A mRNA (PMID 22719926)
- [APOE protein affects the susceptibility to Arsenic] which results in decreased expression of MIR211 mRNA (PMID 22719926)
- [APOE protein affects the susceptibility to Arsenic] which results in decreased expression of MIR222 mRNA (PMID 22719926)
- [APOE protein affects the susceptibility to Arsenic] which results in decreased expression of MIR337 mRNA (PMID 22719926)
- [APOE protein affects the susceptibility to Arsenic] which results in decreased expression of MIR376A mRNA (PMID 22719926)
- [APOE protein affects the susceptibility to Arsenic] which results in decreased expression of MIR412 mRNA (PMID 22719926)
- [APOE protein affects the susceptibility to Arsenic] which results in decreased expression of MIR467B mRNA (PMID 22719926)
- [APOE protein affects the susceptibility to Arsenic] which results in decreased expression of MIR497 mRNA (PMID 22719926)
- [APOE protein affects the susceptibility to Arsenic] which results in decreased expression of MIR592 mRNA (PMID 22719926)
- [APOE protein affects the susceptibility to Arsenic] which results in decreased expression of MIR679 mRNA (PMID 22719926)
- [APOE protein affects the susceptibility to Arsenic] which results in decreased expression of MIR681 mRNA (PMID 22719926)
- [APOE protein affects the susceptibility to Arsenic] which results in decreased expression of MIR719 mRNA (PMID 22719926)
- [APOE protein affects the susceptibility to Arsenic] which results in decreased expression of MIRLET7D mRNA (PMID 22719926)
- [APOE protein affects the susceptibility to Arsenic] which results in increased expression of HSPA1B mRNA (PMID 22719926)
- [APOE protein affects the susceptibility to Arsenic] which results in increased expression of HSPA1B protein (PMID 22719926)
- [APOE protein affects the susceptibility to Arsenic] which results in increased expression of HSPA8 mRNA (PMID 22719926)
- [APOE protein affects the susceptibility to Arsenic] which results in increased expression of MIR211 mRNA (PMID 22719926)
- [APOE protein affects the susceptibility to Arsenic] which results in increased expression of MIR294 mRNA (PMID 22719926)
- [APOE protein affects the susceptibility to Arsenic] which results in increased expression of MIR361 mRNA (PMID 22719926)
- [APOE protein affects the susceptibility to Arsenic] which results in increased expression of PELO mRNA (PMID 22719926)
- [APOE protein affects the susceptibility to Arsenic] which results in increased expression of SREBF1 protein (PMID 22719926)
- [APOE protein affects the susceptibility to Arsenic] which results in increased expression of TNF mRNA (PMID 22719926)
- GW 4064 inhibits the reaction [Arsenic results in decreased expression of APRT protein] (PMID 37888683)
- [sodium arsenite results in increased abundance of Arsenic] which results in decreased expression of ARG1 mRNA (PMID 35777461)
- FTO protein inhibits the reaction [Arsenic results in increased expression of ARHGAP20 mRNA] (PMID 38723480)
- FTO protein inhibits the reaction [Arsenic results in decreased expression of ARNTL mRNA] (PMID 38723480)
- AS3MT protein affects the susceptibility to Arsenic (PMID 21385732)
- AS3MT protein results in increased export of Arsenic (PMID 20887743)
- AS3MT protein results in increased methylation of Arsenic (PMID 15808521)
- FTO protein inhibits the reaction [Arsenic results in decreased expression of ASB5 mRNA] (PMID 38723480)
- [Arsenic co-treated with Fluorides] results in increased expression of ATF4 protein (PMID 38676876)
- FTO protein inhibits the reaction [Arsenic results in decreased expression of ATP2A1 mRNA] (PMID 38723480)
- [sodium arsenite results in increased abundance of Arsenic] promotes the reaction [[Sodium Fluoride results in increased abundance of Fluorides] which results in increased expression of BAX mRNA] (PMID 35714946)
- [sodium arsenite results in increased abundance of Arsenic] which results in increased expression of BAX mRNA (PMID 35714946)
- [Sodium Fluoride results in increased abundance of Fluorides] promotes the reaction [[sodium arsenite results in increased abundance of Arsenic] which results in increased expression of BAX mRNA] (PMID 35714946)
- epigallocatechin gallate inhibits the reaction [[sodium arsenite results in increased abundance of Arsenic] which results in decreased activity of BCHE protein] (PMID 33410021)
- Phloretin inhibits the reaction [[sodium arsenite results in increased abundance of Arsenic] which results in decreased activity of BCHE protein] (PMID 33410021)
- [sodium arsenite results in increased abundance of Arsenic] which results in decreased activity of BCHE protein (PMID 33410021)
- Glutathione inhibits the reaction [[sodium arsenite results in increased abundance of Arsenic] which results in decreased expression of BCL2 protein] (PMID 36689145)
- [sodium arsenite results in increased abundance of Arsenic] promotes the reaction [[Sodium Fluoride results in increased abundance of Fluorides] which results in decreased expression of BCL2 mRNA] (PMID 35714946)
- [sodium arsenite results in increased abundance of Arsenic] which results in decreased expression of BCL2 mRNA (PMID 35714946)
- [sodium arsenite results in increased abundance of Arsenic] which results in decreased expression of BCL2 protein (PMID 36689145)
- [Sodium Fluoride results in increased abundance of Fluorides] promotes the reaction [[sodium arsenite results in increased abundance of Arsenic] which results in decreased expression of BCL2 mRNA] (PMID 35714946)
- FTO protein inhibits the reaction [Arsenic results in increased expression of BDNF mRNA] (PMID 38723480)
- BMI1 protein promotes the reaction [Arsenic results in decreased expression of CDKN2A mRNA] (PMID 22843710)
- BMI1 protein promotes the reaction [Arsenic results in decreased expression of CDKN2A protein] (PMID 22843710)
- BMI1 protein results in increased susceptibility to Arsenic (PMID 22843710)
- [sodium arsenite results in increased abundance of Arsenic] which results in decreased expression of BMP4 mRNA (PMID 35378173)
- FTO protein inhibits the reaction [Arsenic results in decreased expression of CACNA1S mRNA] (PMID 38723480)
- Glutathione inhibits the reaction [[sodium arsenite results in increased abundance of Arsenic] which results in increased cleavage of CASP3 protein] (PMID 36689145)
- [[lead chloride results in increased abundance of Lead] co-treated with [sodium arsenite results in increased abundance of Arsenic]] results in increased expression of CASP3 protein (PMID 32179164)
- [methylmercuric chloride co-treated with [sodium arsenite results in increased abundance of Arsenic]] results in increased expression of CASP3 protein (PMID 32179164)
- [sodium arsenite results in increased abundance of Arsenic] promotes the reaction [[Sodium Fluoride results in increased abundance of Fluorides] which results in increased expression of CASP3 mRNA] (PMID 35714946)
- [sodium arsenite results in increased abundance of Arsenic] which results in increased cleavage of CASP3 protein (PMID 36689145)
- [sodium arsenite results in increased abundance of Arsenic] which results in increased expression of CASP3 mRNA (PMID 35714946)
- [Sodium Fluoride results in increased abundance of Fluorides] promotes the reaction [[sodium arsenite results in increased abundance of Arsenic] which results in increased expression of CASP3 mRNA] (PMID 35714946)
- Glutathione inhibits the reaction [[sodium arsenite results in increased abundance of Arsenic] which results in increased cleavage of CASP9 protein] (PMID 36689145)
- [sodium arsenite results in increased abundance of Arsenic] which results in increased cleavage of CASP9 protein (PMID 36689145)
- biochanin A inhibits the reaction [[sodium arsenite results in increased abundance of Arsenic] which results in increased activity of CAT protein] (PMID 33410021)
- Dietary Fats promotes the reaction [Arsenic results in decreased activity of CAT protein] (PMID 29741077)
- epigallocatechin gallate inhibits the reaction [[sodium arsenite results in increased abundance of Arsenic] which results in decreased activity of CAT protein] (PMID 31350662)
- ferulic acid inhibits the reaction [[sodium arsenite results in increased abundance of Arsenic] which results in decreased activity of CAT protein] (PMID 38881217)
- [[lead chloride results in increased abundance of Lead] co-treated with [sodium arsenite results in increased abundance of Arsenic]] results in increased expression of CAT protein (PMID 32179164)
- Metformin inhibits the reaction [[sodium arsenate results in increased abundance of Arsenic] which results in decreased expression of CAT protein] (PMID 37759824)
- [methylmercuric chloride co-treated with [sodium arsenite results in increased abundance of Arsenic]] results in increased expression of CAT protein (PMID 32179164)
- Resveratrol inhibits the reaction [[sodium arsenate results in increased abundance of Arsenic] which results in decreased expression of CAT protein] (PMID 37759824)
- [sodium arsenate results in increased abundance of Arsenic] which results in decreased expression of CAT protein (PMID 37759824)
- [sodium arsenite results in increased abundance of Arsenic] promotes the reaction [[Sodium Fluoride results in increased abundance of Fluorides] which results in decreased activity of CAT protein] (PMID 35714946)
- [[sodium arsenite results in increased abundance of Arsenic] which co-treated with epigallocatechin gallate] results in decreased activity of CAT protein (PMID 33410021)
- [sodium arsenite results in increased abundance of Arsenic] which results in decreased activity of CAT protein (PMID 31350662, 33148380, 35714946)
- [sodium arsenite results in increased abundance of Arsenic] which results in increased activity of CAT protein (PMID 33410021)
- [Sodium Fluoride results in increased abundance of Fluorides] promotes the reaction [[sodium arsenite results in increased abundance of Arsenic] which results in decreased activity of CAT protein] (PMID 35714946)
- [Cadmium co-treated with Arsenic co-treated with Mercury co-treated with Diclofenac co-treated with flumequine] results in decreased activity of CAT1 protein (PMID 38945390)
- [Cadmium co-treated with Arsenic co-treated with Mercury co-treated with Diclofenac co-treated with flumequine] results in decreased expression of CAT1 mRNA (PMID 38945390)
- [Sodium Selenite co-treated with Cadmium co-treated with Arsenic co-treated with Mercury co-treated with Diclofenac co-treated with flumequine] results in decreased activity of CAT1 protein (PMID 38945390)
- Sodium Selenite promotes the reaction [[Cadmium co-treated with Arsenic co-treated with Mercury co-treated with Diclofenac co-treated with flumequine] results in decreased expression of CAT1 mRNA] (PMID 38945390)
- [Arsenic co-treated with Fluorides] results in increased activity of CBS protein (PMID 38676876)
- [sodium arsenite results in increased abundance of Arsenic] which results in decreased expression of CCL19 mRNA (PMID 32045263)
- [sodium arsenite results in increased abundance of Arsenic] which results in increased secretion of CCL2 protein (PMID 35777461)
- [sodium arsenite results in increased abundance of Arsenic] which results in decreased expression of CCL21A mRNA (PMID 32045263)
- FTO protein inhibits the reaction [Arsenic results in decreased expression of CCL21D mRNA] (PMID 38723480)
- Minocycline inhibits the reaction [[sodium arsenite results in increased abundance of Arsenic] which results in increased secretion of CCL3 protein] (PMID 35351628)
- [sodium arsenite results in increased abundance of Arsenic] which results in increased secretion of CCL3 protein (PMID 35351628, 35777461)
- [sodium arsenite results in increased abundance of Arsenic] which results in increased secretion of CCL4 protein (PMID 35777461)
- Minocycline inhibits the reaction [[sodium arsenite results in increased abundance of Arsenic] which results in increased secretion of CCL5 protein] (PMID 35351628)
- [sodium arsenite results in increased abundance of Arsenic] which results in increased secretion of CCL5 protein (PMID 35351628, 35777461)
- [sodium arsenite results in increased abundance of Arsenic] which results in decreased expression of CCL8 mRNA (PMID 32045263)
- [[sodium arsenite results in increased abundance of Arsenic] which co-treated with Dietary Fats] results in increased expression of CCN2 protein (PMID 31238026)
- [sodium arsenite results in increased abundance of Arsenic] which results in increased expression of CCN2 protein (PMID 31238026)
- [sodium arsenite results in increased abundance of Arsenic] which results in increased expression of CCR5 mRNA (PMID 30889423)
- [sodium arsenite results in increased abundance of Arsenic] inhibits the reaction [Lipopolysaccharides results in increased expression of CCR7 mRNA] (PMID 33049506)
- [sodium arsenite results in increased abundance of Arsenic] which results in decreased expression of CCR7 mRNA (PMID 33049506)
- [sodium arsenite results in increased abundance of Arsenic] which results in increased expression of CCR7 mRNA (PMID 30889423)
- CD200R1 protein affects the reaction [MIR129 mRNA affects the reaction [[sodium arsenite results in increased abundance of Arsenic] which results in increased secretion of IL6 protein]] (PMID 34952004)
- CD200R1 protein affects the reaction [MIR129 mRNA affects the reaction [[sodium arsenite results in increased abundance of Arsenic] which results in increased secretion of TNF protein]] (PMID 34952004)
- MIR129 mRNA affects the reaction [[sodium arsenite results in increased abundance of Arsenic] which results in decreased expression of CD200R1 protein] (PMID 34952004)
- [sodium arsenite results in increased abundance of Arsenic] promotes the reaction [MIR129 mRNA binds to CD200R1 mRNA] (PMID 34952004)
- [sodium arsenite results in increased abundance of Arsenic] which results in decreased expression of CD200R1 protein (PMID 34952004)
- [sodium arsenite results in increased abundance of Arsenic] which results in increased expression of CD274 protein (PMID 38101582)
- STAT3 protein affects the reaction [[sodium arsenite results in increased abundance of Arsenic] which results in increased expression of CD274 protein] (PMID 38101582)
- Curcumin inhibits the reaction [[sodium arsenite results in increased abundance of Arsenic] which results in increased expression of CD4 protein] (PMID 39750044)
- [sodium arsenite results in increased abundance of Arsenic] which results in increased expression of CD4 protein (PMID 39750044)
- [sodium arsenite results in increased abundance of Arsenic] inhibits the reaction [Lipopolysaccharides results in increased expression of CD40 mRNA] (PMID 33049506)
- [sodium arsenite results in increased abundance of Arsenic] inhibits the reaction [Lipopolysaccharides results in increased expression of CD40 protein] (PMID 33049506)
